MNXR149070: octanoyl-[acyl-carrier protein]:malonyl-[acyl-carrier-protein] C-acyltransferase (decarboxylating)

Reaction: CO2 (MNXM13) + 3-Oxodecanoyl-[acp] (MNXM728592) + Acyl-carrier protein (MNXM740694) = octanoyl-[acyl-carrier protein] (MNXM728538) + carboxyacetyl-[acyl-carrier protein] (MNXM731937)
Not balanced or not checked.
Compounds:
- CO2 (MNXM13; chebi:16526), CO2, charge 0, SMILES O=C=O
- 3-Oxodecanoyl-[acp] (MNXM728592; chebi:1634), C10H17O2S*, charge 0, SMILES [*]SC(=O)CC(=O)CCCCCCC
- Acyl-carrier protein (MNXM740694; keggC:C00229), H4S*, charge 0, SMILES [H]S[*]([H])([H])[H]
- octanoyl-[acyl-carrier protein] (MNXM728538; chebi:7725), C8H15OS*, charge 0, SMILES [*]SC(=O)CCCCCCC
- carboxyacetyl-[acyl-carrier protein] (MNXM731937; chebi:17330), C3H3O3S*, charge 0, SMILES [*]SC(=O)CC(=O)O
EC numbers: 2.3.1.179 (beta-ketoacyl-[acyl-carrier-protein] synthase II); 2.3.1.41 (beta-ketoacyl-[acyl-carrier-protein] synthase I); 2.3.1.85 (fatty-acid synthase system); 2.3.1.86 (fatty-acyl-CoA synthase system)

The same reaction in each source database:
- KEGG R04960 (octanoyl-[acyl-carrier protein]:malonyl-[acyl-carrier-protein] C-acyltransferase (decarboxylating)): Octanoyl-[acp] + Malonyl-[acyl-carrier protein] <=> 3-Oxodecanoyl-[acp] + CO2 + Acyl-carrier protein
